Organism: Homo sapiens
Source: miRTarBase (part 2 of 2)
Content: experimentally tested microRNA to target interactions; genes are those of the organism named

Tested and not found to be a functional target, continued:
- NUP160 (nucleoporin 160): Proteomics;Microarray; PMID 18668037
- PDIA3 (protein disulfide isomerase family A member 3): Proteomics;Microarray; PMID 18668037
- PGRMC2 (progesterone receptor membrane component 2): Proteomics;Microarray; PMID 18668037
- PIGT (phosphatidylinositol glycan anchor biosynthesis class T): Proteomics;Microarray; PMID 18668037
- SRF (serum response factor): Western blot; PMID 20458751
- TWF2 (twinfilin actin binding protein 2): Luciferase reporter assay, Microarray, Northern blot, qRT-PCR, Western blot; PMID 20571053

Weak evidence from CLASH, PMID 23622248 (2):
- SOS2 (SOS Ras/Rho guanine nucleotide exchange factor 2)
- FBXO22 (F-box protein 22)

Weak evidence from HITS-CLIP, PMID 19536157 (2):
- SPTLC3 (serine palmitoyltransferase long chain base subunit 3)
- ZNF79 (zinc finger protein 79)

Weak evidence from HITS-CLIP, PMID 23313552 (5):
ALPI, PLAGL2, STX12, TM4SF1, ZNF185

Weak evidence from HITS-CLIP, PMID 23824327 (4):
- ATP5F1E (ATP synthase F1 subunit epsilon)
- FAM216B (family with sequence similarity 216 member B)
- FYB1 (FYN binding protein 1)
- SRP19 (signal recognition particle 19)

Weak evidence from HITS-CLIP, PMID 27418678 (3):
- CREB3L2 (cAMP responsive element binding protein 3 like 2)
- ABI2 (abl interactor 2)
- TRIM56 (tripartite motif containing 56)

Weak evidence from HITS-CLIP, PMID 28735896 (1):
- DLK1 (delta like non-canonical Notch ligand 1)

Weak evidence from Luciferase reporter assay, Microarray, Microarray;Other, PMID 15685193 (1):
- PGM2 (phosphoglucomutase 2)

Weak evidence from Luciferase reporter assay, Microarray, PMID 15685193 (2):
- NETO2 (neuropilin and tolloid like 2)
- SRXN1 (sulfiredoxin 1)

Weak evidence from Microarray, Microarray;Other, PMID 15685193 (28):
ANKRD29, ARF3, AXL, CERS2, CHST11, CHSY1, CLCN3, DDX5, DHX15, EML4, FBLN2, GCH1, IP6K2, LIN7C, LZTFL1, MXD4, OSBPL7, POLR2K, PREX1, RAB11FIP2, RABGAP1L, RABL2A, RABL2B, SERPINB5, SHTN1,
TDP1, TRAPPC3, TRIM2

Weak evidence from Microarray, PMID 15685193 (47):
- ANKIB1 (ankyrin repeat and IBR domain containing 1)
- ARCN1 (archain 1 coat protein complex I subunit delta)
- ARF4 (ARF GTPase 4)
- ARHGAP29 (Rho GTPase activating protein 29)
- ARHGEF18 (Rho/Rac guanine nucleotide exchange factor 18)
- BLCAP (BLCAP apoptosis inducing factor)
- C1orf56 (chromosome 1 open reading frame 56)
- CAP1 (cyclase associated actin cytoskeleton regulatory protein 1)
- CCSAP (centriole, cilia and spindle associated protein)
- CDK14 (cyclin dependent kinase 14)
- CNOT6 (CCR4-NOT transcription complex subunit 6)
- GCFC2 (GC-rich sequence DNA-binding factor 2)
- GNPDA2 (glucosamine-6-phosphate deaminase 2)
- H3-3B (H3.3 histone B)
- H3C2 (H3 clustered histone 2)
- HPS4 (HPS4 biogenesis of lysosomal organelles complex 3 subunit 2)
- IFT52 (intraflagellar transport 52)
- INPP5F (inositol polyphosphate-5-phosphatase F)
- KLHL42 (kelch like family member 42)
- LRRC8A (leucine rich repeat containing 8 VRAC subunit A)
- MMD (monocyte to macrophage differentiation associated)
- MTMR12 (myotubularin related protein 12)
- MTX1 (metaxin 1)
- NELFCD (negative elongation factor complex member C/D): Proteomics;Microarray; PMID 18668037
- OAT (ornithine aminotransferase)
- PDCD4 (programmed cell death 4)
- PLEKHB2 (pleckstrin homology domain containing B2)
- PLEKHG2 (pleckstrin homology and RhoGEF domain containing G2)
- POM121 (POM121 transmembrane nucleoporin)
- POM121C (POM121 transmembrane nucleoporin C)
- PTMAP7 (prothymosin alpha pseudogene 7)
- PXYLP1 (2-phosphoxylose phosphatase 1)
- RBM28 (RNA binding motif protein 28)
- RBM47 (RNA binding motif protein 47)
- RNF138 (ring finger protein 138)
- SDC4 (syndecan 4)
- SH2D4A (SH2 domain containing 4A)
- SLC16A9 (solute carrier family 16 member 9)
- SLC44A1 (solute carrier family 44 member 1)
- SPRING1 (SREBF pathway regulator in golgi 1)
- TIMP3 (TIMP metallopeptidase inhibitor 3)
- TLCD3A (TLC domain containing 3A)
- TNS4 (tensin 4)
- TPM4 (tropomyosin 4)
- TSPAN4 (tetraspanin 4)
- UST (uronyl 2-sulfotransferase)
- XPNPEP3 (X-prolyl aminopeptidase 3)

Weak evidence from Microarray, PMID 18668037 (210):
ABCB5 ADAM12 ADAMTSL4 AIFM2 AIM2 AKAP4 AKR1D1 AMDHD1 AMZ1 ANGPTL4 AP1S1 AP1S3 B3GNT2 BCAP29 BCAS4 BCL6B BMP7 BRDT BTC C6orf118 CA3 CALR CAPG CAVIN2 CBX2
CBY2 CCDC170 CCDC180 CCDC88C CCL14 CDC42SE1 CDH4 CEP295 CLDN12 CLEC1A CLXN COTL1 CRELD2 CRYGS CXCL1 CXCL2 CXCL3 CXCL8 CYP20A1 DDX60 DEFB125 DGKH DKK1 DMTN DOK6
DRC10 DTX1 E2F5 EEIG1 EML3 EPB41L4B ERICH3 ERMN ETNK1 ETV7 F11R F2RL1 FADD FAM167A FAM81A FBXO33 FBXO45 FGFR2 FHDC1 FIG4 FILIP1 FNDC3A FOXN4 FRMD7 GATA3
GIMAP4 GJB3 GLI2 GNRHR GPAT4 GPR137C GPR83 GSDME HERC5 HIF3A HIGD1A HIPK3 HOOK1 HS2ST1 HSD3B7 IFI44 IFIT1 IFIT2 IFIT3 IL27RA IL6 ISG15 ISG20 KAT2A KCND1
KDM2B KLHDC4 KLHL3 KLK12 KNCN LCA5L LHX4 LIFR LIPC LRRC8B MAGEB3 MAP4K2 MARCKS MAST4 MIER1 MME MOBP NAB1 NBL1 NR5A2 NUAK1 NXPH2 NXT2 OARD1 OASL
OXTR PACS2 PARD6B PI16 PKD1L1 PLEKHH2 PLK2 PLXNA4 PPARG PPM1H PPP1R16A PRIMA1 PRKG2 PSG3 PSG6 PSG9 PTAR1 PTPN22 PTPRD RAB39B RABEPK RAPGEF2 RASSF1 RASSF5 RCOR2
REDIC1 REM2 RGN RGS17 RIMS2 RIN1 RIPK2 RRM2 RXFP1 S100G SAMD15 SCN3A SEMA4D SEMG2 SFI1 SGK3 SH3PXD2B SH3TC2 SHE SLBP SLC25A30 SLC26A7 SLC35A5 SLC39A3 SMIM14
SNRNP35 SOX5 SPINK1 SPRY2 SUSD1 SYNPO2L SYTL2 TAT TBC1D9 THAP2 TIGD4 TLR4 TMCC1 TMEM106C TMEM68 TPSD1 TRIM9 TRPA1 TRPM4 TRPM6 TRPS1 TSHR TSPAN19 TUBB2B UHMK1
UNC119B ZBTB6 ZBTB9 ZNF264 ZNF280C ZNF48 ZNF561 ZNF568 ZNF579 ZNF799

Weak evidence from PAR-CLIP, PMID 20371350 (4):
- LRRC59 (leucine rich repeat containing 59)
- ZNF215 (zinc finger protein 215)
- ZBED3 (zinc finger BED-type containing 3)
- QSER1 (glutamine and serine rich 1)

Weak evidence from PAR-CLIP, PMID 21572407 (2):
KLF13 RIMOC1

Weak evidence from PAR-CLIP, PMID 22012620 (4):
NUDT21, SULT1B1, TFAM, VSTM5

Weak evidence from PAR-CLIP, PMID 22100165 (7):
RIMS4 STAMBP FGD4 ASXL2 C8A TOX4 TMEM132E-DT

Weak evidence from PAR-CLIP, PMID 22291592 (1):
MYEF2

Weak evidence from PAR-CLIP, PMID 23446348 (3):
ARPP19 ZCCHC3 CRK

Weak evidence from PAR-CLIP, PMID 23592263 (18):
- RGP1 (RGP1 partner of RAB6A GEF complex)
- EIF1AX (eukaryotic translation initiation factor 1A X-linked)
- PPP2R1B (protein phosphatase 2 scaffold subunit Abeta)
- RAB5C (RAB5C, member RAS oncogene family)
- NT5C1B-RDH14 (NT5C1B-RDH14 readthrough)
- SMKR1 (small lysine rich protein 1)
- MRPS27 (mitochondrial ribosomal protein S27)
- DDX19B (DEAD-box helicase 19B)
- BSCL2 (BSCL2 lipid droplet biogenesis associated, seipin)
- NFAT5 (nuclear factor of activated T cells 5)
- ANK1 (ankyrin 1)
- WBP2 (WW domain binding protein 2)
- TSPAN1 (tetraspanin 1)
- PSMA7 (proteasome 20S subunit alpha 7)
- STX6 (syntaxin 6)
- SALL2 (spalt like transcription factor 2)
- CHML (CHM like Rab escort protein)
- WEE1 (WEE1 G2 checkpoint kinase)

Weak evidence from PAR-CLIP, PMID 26701625 (3):
PRR14L, ZBTB20, STK35

Weak evidence from PAR-CLIP, PMID 27292025 (5):
- BCL7B (BAF chromatin remodeling complex subunit BCL7B)
- CAPZA1 (capping actin protein of muscle Z-line subunit alpha 1)
- COQ7 (coenzyme Q7, hydroxylase)
- EXOSC2 (exosome component 2)
- NDUFS1 (NADH:ubiquinone oxidoreductase core subunit S1)

Weak evidence from Proteomics, PMID 18668040 (332):
- ATP6V1E1
- MSH6
- PPP4R3A
- IPO9
- FANCI
- STK24
- IMPDH1 (inosine monophosphate dehydrogenase 1)
- KDELR1
- MCAM
- SEC61A1
- SYPL1
- CAD (carbamoyl-phosphate synthetase 2, aspartate transcarbamylase, and dihydroorotase)
- C12orf57
- CHAF1B
- ACTB
- HNRNPA3
- SMC4
- COPG1
- PIR
- MCM6
- UBE2I
- MKI67
- HSD17B8
- PCDH7
- ABCB6
- MCM7
- H3C14
- COQ6
- APEH
- SLC39A14
- SREK1
- EDRF1
- CDC42
- VMP1
- LRWD1
- POLR2I
- WLS
- FMNL2
- DNAJC10
- TASOR
- EXOC3
- MTHFS
- SCAF11
- AP2S1
- SRSF7
- DOLPP1 (dolichyldiphosphatase 1)
- TRA2B (transformer 2 beta homolog)
- PLXNB2
- DRAP1
- INTS6
- PACSIN3
- PLGRKT (plasminogen receptor with a C-terminal lysine)
- LMNB1
- ALDH2
- TPD52L2
- GPAA1
- NT5E
- MSH2
- FUBP1 (far upstream element binding protein 1)
- ACP2
- FLOT2
- HDAC2
- RCC2
- MMS22L
- SUCLA2
- ANP32E
- NHSL3
- ATP2B4
- SEC62
- TELO2
- MACROD1
- RAB30
- PNN
- PSAT1
- UGGT2
- MFN2
- DPY19L1
- PTPN1
- P3H3
- CD63
- ORC3 (origin recognition complex subunit 3)
- POLD1
- RRM1
- FBN1
- RO60 (Ro60, Y RNA binding protein)
- CEBPZ (CCAAT enhancer binding protein zeta)
- HADH
- KIF4A
- AGTRAP
- ZNF638
- SLC25A19
- DNAAF5
- SPC24
- S100A16
- ABCB7
- LRRC8D
- CHAMP1
- HSD17B11 (hydroxysteroid 17-beta dehydrogenase 11)
- ELP1
- RAB27B
- CDK9
- ANKFY1
- NDUFS4
- LGALS1
- SLC25A10
- GNG5
- SMARCB1 (SWI/SNF related BAF chromatin remodeling complex subunit B1)
- HNRNPA1L2
- DDTL
- MCM5
- DDX6
- USP33
- KANK2
- PFDN1
- UNC13D
- ATL3
- PAXBP1 (PAX3 and PAX7 binding protein 1)
- G3BP1
- HYI
- TBCD
- ORMDL2
- PDCD10
- DCTPP1
- SRSF4
- MCM2
- BAG5
- PLXDC2
- CDC42BPB
- H1-5
- CBR4 (carbonyl reductase 4)
- WDR33
- NCS1
- UBR5
- FRG1
- DBN1
- PDE12
- OCIAD2 (OCIA domain containing 2)
- UNC45A
- KCNN4
- NOC2L
- S100A11 (S100 calcium binding protein A11)
- MRE11
- HNRNPH1
- HSP90B1
- PARVA
- ARG1
- ZNF326
- CSNK2A2
- SDR39U1
- SMARCC1
- HNRNPD
- MAN1B1
- PROCR
- CUL4B
- CTBP1
- FUBP3
- H3C13 (H3 clustered histone 13)
- HINT2
- POLRMT
- MECR
- CD109
- GPX1P1
- HACL2
- CDH13
- YTHDF2
- CCDC134
- MPDU1
- SRGAP1
- RPP40
- PSIP1: Proteomics;Microarray; PMID 18668037
- SRRM1 (serine and arginine repetitive matrix 1)
- ABCC4
- SYMPK
- PIGS
- ALG3
- PPA2
- DDT
- UGT8
- SFN
- SYNE2
- ELMOD2
- H1-10
- VAMP7
- IGFBP7
- PLPP2
- CPSF1
- LONP2
- PRKAG1
- H3C15
- ARPC5
- PHLDB2
- CPSF3
- DCUN1D1
- ATP6V1C1
- H2AC20
- RBBP5
- CLTC
- TRIM26
- CSTF3
- SRI
- MDC1
- PPIA
- RBM12B
- DDX42
- SRSF6
- CENPF
- MATR3
- KIF2C
- EIF4E
- XPOT (exportin for tRNA)
- NCAPD3
- RBM39
- SMARCA2
- MCM4
- DPY30
- TTC17
- SLC29A1
- ABHD12
- NT5C1B
- ACADVL
- LEMD3
- AP1B1
- B4GALT1 (beta-1,4-galactosyltransferase 1)
- ALG2
- PYGB
- LRRC8C
- SEC16A
- NUP210
- CD44
- UBTF
- FLNA
- ATP13A1 (ATPase 13A1)
- MPRIP (myosin phosphatase Rho interacting protein)
- PSME1
- DPP7
- TMEM87A
- RAB34
- ACTA1
- TMOD3
- HERC2
- GTF2H1
- ACTC1
- SMARCA1
- IPO8
- CRIP2: Proteomics;Microarray; PMID 18668037
- RSF1
- CTTN
- SSR1
- FMNL3
- AFAP1
- RRP36
- LNPEP
- NAT14
- NCAPG
- SELENOH
- MINPP1
- ZC3H11A
- RHOC
- F2
- TRIM24 (tripartite motif containing 24)
- RFC5
- PTPMT1 (protein tyrosine phosphatase mitochondrial 1)
- EPB41L2
- FTSJ1 (FtsJ RNA 2'-O-methyltransferase 1)
- STXBP3
- PLCXD2
- SRSF5
- BRPF3
- H3-5
- RBM42
- GOLPH3
- OSBPL10
- EFR3A
- OSTF1
- HNRNPA1
- VASP
- VPS53
- CAPRIN1
- COPB1
- YTHDC1
- ITGA6
- FADS1
- NPTN (neuroplastin)
- GSTO1 (glutathione S-transferase omega 1)
- MYO18A
- SIN3A
- RFC2
- NXN
- UTRN
- NOP53
- ZNF207
- DHRS1
- SKIC3
- UBA6
- PAFAH1B3
- ANP32A
- PLCB3
- CAPN1
- MYO1B
- RAP1B
- SLC75A1 (solute carrier family 75 member 1)
- MYG1
- CCDC102A (coiled-coil domain containing 102A)
- CBX5
- DSG2
- HP1BP3
- DDX50
- L1CAM
- H3-4
- ITGA3 (integrin subunit alpha 3)
- EXOC2
- HMOX1
- AP1M1
- G3BP2
- ITGA1
- UGGT1
- EMP3
- ESYT1
- PPP2R2A
- ANKRD17 (ankyrin repeat domain 17)
- NUP50
- RPRD2
- ATP6V1A
- FNDC3B
- LETM1
- CAST
- MCM3
- ARGLU1
- DYNC1LI1
- DROSHA
- AKAP12
- SEC11C

Weak evidence from Proteomics;Microarray, PMID 18668037 (64):
- CDH2 (cadherin 2)
- KIF5B (kinesin family member 5B)
- JUP (junction plakoglobin)
- RALB (RAS like proto-oncogene B)
- PQBP1 (polyglutamine binding protein 1)
- CAMK2G (calcium/calmodulin dependent protein kinase II gamma)
- BAX (BCL2 associated X, apoptosis regulator)
- FLNC (filamin C)
- ZNF622 (zinc finger protein 622)
- EIF4G1 (eukaryotic translation initiation factor 4 gamma 1)
- GNAI3 (G protein subunit alpha i3)
- GNAI1 (G protein subunit alpha i1)
- CHRAC1 (chromatin accessibility complex subunit 1)
- ODR4 (odr-4 GPCR localization factor homolog)
- CCDC22 (CCC complex scaffolding subunit CCDC22)
- RSRC2 (arginine and serine rich coiled-coil 2)
- CALM1 (calmodulin 1)
- PLS3 (plastin 3)
- GNB1 (G protein subunit beta 1)
- SEPTIN6 (septin 6)
- CACNA2D1 (calcium voltage-gated channel auxiliary subunit alpha2delta 1)
- SUGP1 (SURP and G-patch domain containing 1)
- ACTN1 (actinin alpha 1)
- UBAC2 (UBA domain containing 2)
- COMMD2 (COMM domain containing 2)
- CTBP2 (C-terminal binding protein 2)
- THY1 (Thy-1 cell surface antigen)
- WASF2 (WASP family member 2)
- COPZ1 (coat protein complex I subunit zeta 1)
- PLS1 (plastin 1)
- LGALS3BP (galectin 3 binding protein)
- CHMP2A (charged multivesicular body protein 2A)
- SIGMAR1 (sigma receptor chaperone 1)
- LIMS1 (LIM zinc finger domain containing 1)
- OXCT1 (3-oxoacid CoA-transferase 1)
- MYO3B (myosin IIIB)
- CNIH4 (cornichon family member 4)
- AHNAK2 (AHNAK nucleoprotein 2)
- GPC1 (glypican 1)
- GNB2 (G protein subunit beta 2)
- GNAI2 (G protein subunit alpha i2)
- CNOT12 (CCR4-NOT transcription complex subunit 12)
- FOLR1 (folate receptor alpha)
- PRDX2 (peroxiredoxin 2)
- PXDN (peroxidasin)
- CD2AP (CD2 associated protein)
- COL12A1 (collagen type XII alpha 1 chain)
- GTF3C6 (general transcription factor IIIC subunit 6)
- CTDNEP1 (CTD nuclear envelope phosphatase 1)
- ACTN4 (actinin alpha 4)
- SLC27A4 (solute carrier family 27 member 4)
- LCP1 (lymphocyte cytosolic protein 1)
- GNAT2 (G protein subunit alpha transducin 2)
- IST1 (IST1 factor associated with ESCRT-III)
- P3H4 (prolyl 3-hydroxylase family member 4 (inactive))
- CETN3 (centrin 3)
- ECHS1 (enoyl-CoA hydratase, short chain 1)
- MYO1A (myosin IA)
- MOB4 (MOB family member 4, phocein)
- GNA13 (G protein subunit alpha 13)
- ABCC1 (ATP binding cassette subfamily C member 1 (ABCC1 blood group))
- CCDC124 (coiled-coil domain containing 124)
- DCAKD (dephospho-CoA kinase domain containing)
- FLNB (filamin B)

Weak evidence from pSILAC, PMID 18668040 (2):
ZNF384, RNF213

Weak evidence from pSILAC, Proteomics, PMID 18668040 (15):
- BRI3BP (BRI3 binding protein)
- CDCP1 (CUB domain containing protein 1)
- CSRP1 (cysteine and glycine rich protein 1): Proteomics;Microarray; PMID 18668037
- FERMT2 (FERM domain containing kindlin 2)
- IRF2BPL (interferon regulatory factor 2 binding protein like)
- MOV10 (Mov10 RNA helicase)
- NOTCH2 (notch receptor 2)
- PDLIM7 (PDZ and LIM domain 7)
- PICALM (phosphatidylinositol binding clathrin assembly protein): Proteomics;Microarray; PMID 18668037
- SFXN1 (sideroflexin 1)
- SLC25A1 (solute carrier family 25 member 1)
- TPM1 (tropomyosin 1)
- TPM2 (tropomyosin 2)
- TPM3 (tropomyosin 3)
- WDFY1 (WD repeat and FYVE domain containing 1)

Weak evidence from pSILAC, Proteomics;Other, PMID 18668040 (57):
AGMAT, COIL, NRP1, RRBP1, SNX6, EHMT1, ARMC10, SSNA1, CTSC, ADPGK, THBS1, SNAPIN, AP3D1, TMX1, HACD2, HACD3, GNPNAT1, GAK, ANP32B, SLC25A22, SH3BGRL3, ATP6V0A1, SEC23IP, PSMG1, MTHFD2,
ARID2, EGFR, ABHD11, PTPRF, ITGB4, PPIB, BCKDHB, DNAJB1, PRSS21, WDR11, UNC93B1, ARID1A, ANPEP, RFT1, MRC2, IQGAP3, YWHAQ, SAC3D1, AGRN, AP3B1, NSUN4, UHRF1, PTBP2, LRP1, MON2,
PWP1, POLA2, ASH2L, GOLGA7, HNRNPU, SYNE1, CPOX

Weak evidence from pSILAC, Proteomics;Other, Proteomics, PMID 18668040 (1):
- EHMT2 (euchromatic histone lysine methyltransferase 2)

Weak evidence from qRT-PCR, PMID 21169019 (2):
CALM2 GATA6

microRNA: hsa-miR-1-3p
